gingipain K
EC 3.4.22.47
Class: Hydrolases > Acting on peptide bonds (peptidases) > Cysteine endopeptidases
Also called: Lys-gingipain; PrtP proteinase

## Reaction
Endopeptidase with strict specificity for lysyl bonds

## Comment
Activity is stimulated by glycine. Known from the bacterium Porphyromonas gingivalis and contributes to the pathogenicity of the organism. In peptidase family C25.

## Orthologs
gingipain K (kgp, K19237)

## History
EC 3.4.22.47 created 2003

## References
Pike R et al. Lysine- and arginine-specific proteinases from Porphyromonas gingivalis. Isolation, characterization, and evidence for the existence of complexes with hemagglutinins. J Biol Chem 269:406-11 (1994) PMID:8276827
Curtis MA et al. Attenuation of the virulence of Porphyromonas gingivalis by using a specific synthetic Kgp protease inhibitor. Infect Immun 70:6968-75 (2002) PMID:12438376
